Reaction: (9Z,12Z)-octadecadienoyl-CoA [side 1] = (9Z,12Z)-octadecadienoyl-CoA [side 2]
Mass and charge balanced. Transport between compartments.
Compounds:
- (9Z,12Z)-octadecadienoyl-CoA (MNXM735506; chebi:57383), C39H62N7O17P3S, charge -4, SMILES CCCCC/C=C\C/C=C\CCCCCCCC(=O)SCCNC(=O)CCNC(=O)[C@H](O)C(C)(C)COP(=O)([O-])OP(=O)([O-])OC[C@H]1O[C@@H](N2C=NC3=C2N=CN=C3N)[C@H](O)[C@@H]1OP(=O)([O-])[O-]

The same reaction in each source database:
- BiGG: Linoleic coenzyme A [model boundary] = Linoleic coenzyme A [cytosol]
- BiGG: Linoleic coenzyme A [endoplasmic reticulum] = Linoleic coenzyme A [cytosol]
- ModelSEED: Linoleoyl-CoA [inside] = Linoleoyl-CoA [outside]

Names: Sink lnlccoa; Transport reaction; TR_met467_c_x; TR_met467_c_r; TR_met467_c_p

Source identifiers: BiGG SK_lnlccoa_c, BiGG r1318, ModelSEED rxn32669, ModelSEED rxn32670, ModelSEED rxn32677
MetaNetX MNXR105455
